Curated chemical-gene interactions, Comparative Toxicogenomics Database
Organism: Homo sapiens

The compound results in decreased activity of protein:
- ABCB11 (PMID 20829430)

Compound: Chlordiazepoxide (MeSH D002707)
